Organism: Bacillus subtilis 168
Source: SubtiWiki functional category

Genes and their functions:
- cheR (BSU_22720): motility, chemotaxis
   product: MCPs methyltransferase
   EC: 2.1.1.80
   reaction: methylation of specific glutamate residues in the cytoplasmic domain of methyl-accepting chemotactic protein receptors (MCPRs); L-glutamyl-[protein] + S-adenosyl-L-methionine => [protein]-L-glutamate 5-O-methyl ester + S-adenosyl-L-homocysteine (according to UniProt)
- comQ (BSU_31710): regulation of quorum sensing
   product: prenyltransferase
   reaction: prenylation of comX on W-53 [PMID 22878193]
   localization: cell membrane (according to UniProt)
- epeE (BSU_40170): control of liaR-liaS activity
   product: radical SAM epimerase
   reaction: epimerization of Val-36 and Ile-44 of epeX to the D-form [PMID 28644475]
   cofactors: two 4Fe-4S clusters [PMID 28644475]; SAM [PMID 28644475]
- gsaB (BSU_08710): biosynthesis of heme, modification of efp
   product: glutamate-1-semialdehyde aminotransferase
   EC: 5.4.3.8
   reaction: (S)-4-amino-5-oxopentanoate => 5-aminolevulinate (according to UniProt)
   cofactors: pyridoxal phosphate (attached to Lys-267) (according to UniProt)
   modification: pyridoxal phosphate attached to Lys-267 (according to UniProt)
   localization: cytoplasm (according to Swiss-Prot)
- pcp (BSU_02650): removal of the N-terminal pyroglutamyl group from peptides
   product: pyrrolidone-carboxylate peptidase
   EC: 3.4.11.8
   reaction: Release of an N-terminal pyroglutamyl group from a polypeptide, the second amino acid generally not being Pro (according to UniProt)
   localization: cytoplasm (according to Swiss-Prot)
- prmC (BSU_37000): peptide release factor methylation
   product: N5-glutamine methyltransferase
   EC: 2.1.1.297
   reaction: L-glutaminyl-[peptide chain release factor] + S-adenosyl-L-methionine => H+ + N5-methyl-L-glutaminyl-[peptide chain release factor] + S-adenosyl-L-homocysteine (according to UniProt)
- sunS (BSU_21450): biosynthesis of the antimicrobial peptide sublancin
   product: sublancin S-glycosyltransferase
   reaction: selectively modifies Cys22 in a 56-amino acid peptide substrate sunA and can accept a variety of NDP-sugars [PMID 21196935]
- trxA (BSU_28500): protection of proteins against oxidative damage
   product: thioredoxin
   reaction: cleavage of CoA moieties from modified proteins [PMID 37107313]
   localization: cytoplasm [PMID 17501922]
   essential: yes
- yaaO (BSU_00270): control of efp modification
   product: putative arginine decarboxylase
   EC: 4.1.1.19
   reaction: the protein was reported to be involved in norspermidine production and biofilm disassembly [PMID 22541437]; however, this is not the case [PMID 24529384] and the original paper has been retracted
   cofactors: PLP (according to UniProt)
- yfkA (BSU_07955): control of efp modification
   product: putative Fe-S oxidoreductase
   cofactors: Fe-S cluster [PMID 29292548]
- ymfI (BSU_16870): modification of efp
   product: efp-5 aminopentanone reductase
   reaction: reduction of efp-5 aminopentanone to efp-5 aminopentanol [PMID 28787546]
   cofactors: NADPH [PMID 28787546]
- ynbB (BSU_17440): modification of efp
   product: putative C-S lyase
   cofactors: PLP (according to UniProt)
- yqeT (BSU_25450): unknown
   localization: cytoplasm (according to Swiss-Prot)
- ytpP (BSU_29840): cleavage of CoA moieties from modified proteins
   product: protein deCoAlase
   reaction: cleavage of CoA moieties from modified proteins [PMID 37107313]
- ywlG (BSU_36910): control of efp modification

Category: Protein modification/ other

Parent categories: Information processing > Protein synthesis, modification and degradation > Protein modification
